Organism: Pseudomonas aeruginosa PAO1
Location: Cytoplasmic
Specific function: ATP binding, cob(I)yrinic acid a,c-diamide adenosyltransferase activity

Reactions
cob(I)yrinate a,c-diamide + ATP => adenosyl-cobyrinate a,c-diamide + PPPi

Gene Ontology
Function: ATP binding; cob(I)yrinic acid a,c-diamide adenosyltransferase activity

Protein: cob(I)alamin adenosyltransferase (cobO, PA1272); also called cobA; btuR